Causal activity model. Organism: Danio rerio.

1. activity of hspd1 [PMID 32520982]
   is causally upstream of or within regulation of cardiac conduction [PMID 32520982]

2. activity of hspd1 [PMID 32520982]
   is causally upstream of or within regulation of autophagy [PMID 32520982]

3. activity of hspd1 [PMID 32520982]
   is causally upstream of or within regulation of sarcomere organization [PMID 32520982]

4. activity of hspd1 [PMID 32520982]
   is causally upstream of or within regulation of mitochondrion organization [PMID 32520982]
Other statements:
- hspd1
- molecular_function
- regulation of cardiac conduction
- regulation of sarcomere organization

Gene products: hspd1

Model: Regulation of mitochondrion organization enabled by hspd1 Drer